2,6-Dichloroindophenol
Homo sapiens, Comparative Toxicogenomics Database, MeSH D015086

Interactions in context:
- [2,6-Dichloroindophenol co-treated with NQO1 protein polymorphism] results in decreased expression of BCL2L1 mRNA (PMID 21034357)
- [2,6-Dichloroindophenol co-treated with NQO1 protein polymorphism] results in increased expression of CCL4 mRNA (PMID 21034357)
- [2,6-Dichloroindophenol co-treated with NQO1 protein polymorphism] results in increased expression of CDKN1A mRNA (PMID 21034357)
- [2,6-Dichloroindophenol co-treated with NQO1 protein polymorphism] results in increased expression of CDKN1A protein (PMID 21034357)
- 2,6-Dichloroindophenol inhibits the reaction [Cadmium Chloride inhibits the reaction [CNTF results in increased phosphorylation of STAT1 protein]] (PMID 19635391)
- 2,6-Dichloroindophenol inhibits the reaction [Cadmium Chloride inhibits the reaction [CNTF results in increased phosphorylation of STAT3 protein]] (PMID 19635391)
- [2,6-Dichloroindophenol co-treated with NQO1 protein polymorphism] results in increased expression of CRYAB mRNA (PMID 21034357)
- [2,6-Dichloroindophenol co-treated with NQO1 protein polymorphism] results in increased expression of CXCL10 mRNA (PMID 21034357)
- [2,6-Dichloroindophenol co-treated with NQO1 protein polymorphism] results in increased expression of EGR1 mRNA (PMID 21034357)
- [2,6-Dichloroindophenol co-treated with NQO1 protein polymorphism] results in increased expression of EPHX2 mRNA (PMID 21034357)
- [2,6-Dichloroindophenol co-treated with NQO1 protein polymorphism] results in increased expression of FASLG mRNA (PMID 21034357)
- [2,6-Dichloroindophenol co-treated with NQO1 protein polymorphism] results in increased expression of GADD45A mRNA (PMID 21034357)
- [2,6-Dichloroindophenol co-treated with NQO1 protein polymorphism] results in increased expression of GDF15 mRNA (PMID 21034357)
- [2,6-Dichloroindophenol co-treated with NQO1 protein polymorphism] results in increased expression of GSTM3 mRNA (PMID 21034357)
- [2,6-Dichloroindophenol co-treated with NQO1 protein polymorphism] results in increased expression of HMOX1 mRNA (PMID 21034357)
- [2,6-Dichloroindophenol co-treated with NQO1 protein polymorphism] results in increased expression of HMOX1 protein (PMID 21034357)
- [2,6-Dichloroindophenol co-treated with NQO1 protein polymorphism] results in increased expression of HSPA1A mRNA (PMID 21034357)
- [2,6-Dichloroindophenol co-treated with NQO1 protein polymorphism] results in increased expression of HSPA1A protein (PMID 21034357)
- [2,6-Dichloroindophenol co-treated with NQO1 protein polymorphism] results in increased expression of HSPA2 mRNA (PMID 21034357)
- [2,6-Dichloroindophenol co-treated with NQO1 protein polymorphism] results in increased expression of HSPA6 mRNA (PMID 21034357)
- [2,6-Dichloroindophenol co-treated with NQO1 protein polymorphism] results in increased expression of HSPA6 protein (PMID 21034357)
- [2,6-Dichloroindophenol co-treated with NQO1 protein polymorphism] results in increased expression of LTA mRNA (PMID 21034357)
- [2,6-Dichloroindophenol co-treated with NQO1 protein polymorphism] results in increased expression of NOS2 mRNA (PMID 21034357)
- [2,6-Dichloroindophenol co-treated with NQO1 protein polymorphism] results in increased expression of TNF mRNA (PMID 21034357)
- [2,6-Dichloroindophenol co-treated with NQO1 protein polymorphism] results in increased phosphorylation of TP53 protein (PMID 21034357)
- Carbamazepine inhibits the reaction [NQO1 protein results in increased reduction of 2,6-Dichloroindophenol] (PMID 29281794)
- Diclofenac inhibits the reaction [NQO1 protein results in increased reduction of 2,6-Dichloroindophenol] (PMID 29281794)
- Dicumarol inhibits the reaction [NQO1 protein results in increased reduction of 2,6-Dichloroindophenol] (PMID 29281794)
- Mefenamic Acid inhibits the reaction [NQO1 protein results in increased reduction of 2,6-Dichloroindophenol] (PMID 29281794)
- NQO1 protein inhibits the reaction [2,6-Dichloroindophenol results in decreased abundance of Glutathione] (PMID 21034357)
- NQO1 protein polymorphism promotes the reaction [2,6-Dichloroindophenol results in decreased abundance of Glutathione] (PMID 21034357)
- NQO1 protein polymorphism results in increased susceptibility to 2,6-Dichloroindophenol (PMID 21034357)
- NQO1 protein results in increased reduction of 2,6-Dichloroindophenol (PMID 29281794)
- Tacrine inhibits the reaction [NQO1 protein results in increased reduction of 2,6-Dichloroindophenol] (PMID 29281794)
- [NQO2 protein results in increased oxidation of 1-benzyl-1,4-dihydronicotinamide] which results in increased reduction of 2,6-Dichloroindophenol (PMID 20399199)
- [NQO2 protein results in increased oxidation of nicotinamide-beta-riboside] which results in increased reduction of 2,6-Dichloroindophenol (PMID 20399199)
- NQO2 protein results in increased reduction of 2,6-Dichloroindophenol (PMID 29281794)
- Resveratrol inhibits the reaction [NQO2 protein results in increased reduction of 2,6-Dichloroindophenol] (PMID 29281794)
- Tacrine inhibits the reaction [NQO2 protein results in increased reduction of 2,6-Dichloroindophenol] (PMID 29281794)
